cyclic GMP biosynthesis

Organism: Mus musculus
Source: MouseCyc (gene list; steps from MetaCyc)

Genes (16): Npr1, Gucy1b1, Gucy1a1, Npr2, Gucy2e, Gucy1b2, Gucy2g, Gucy2c, Gucy2d, Gucy2f, Gucy1a2, Pde5a, Pde6b, Pde9a, Pde6a, Pde6c

Identifier: PWY3DJ-7
